Organism: Pseudomonas aeruginosa PAO1
Location: Periplasmic
General function: proteolysis, peptidoglycan biosynthetic process
Specific function: serine-type carboxypeptidase activity, endopeptidase activity

Reactions:
a lipid II + H2O => a N-acetylglucosamine--N-acetylmuramyl-(tetrapeptide) pyrophosphoryl-undecaprenol + D-alanine

Gene Ontology:
Component: periplasmic space
Function: serine-type carboxypeptidase activity; endopeptidase activity
Process: proteolysis; peptidoglycan biosynthetic process

Protein: probable D-alanyl-D-alanine carboxypeptidase probable penicillin-binding protein 4 (PA3047); also called dacB